BW 245C
Homo sapiens, Comparative Toxicogenomics Database, MeSH C030669

Interactions in context:
- BW 245C binds to and results in increased activity of PTGDR protein (PMID 9579725)
- BW 245C inhibits the reaction [Prostaglandin D2 binds to PTGDR protein] (PMID 9579725)

Effects on cell and tissue processes:
- BW 245C binds to and results in increased cAMP biosynthetic process, in HEK293 Cells (PMID 9579725)
- BW 245C inhibits the reaction [APP protein modified form results in decreased cellular metabolic process], in Neurons, Cell Line, Tumor (PMID 28721267)
